Cell cycle metabolic pathway, with Zhuansihao serving as the control and 071113 as the experimental group
Deciphering the Molecular Mechanism of the Intermediate Secondary Growth and Internode Elongation of the Castor Bean (Ricinus communis L.) by the Combined Analysis of the Transcriptome and Metabolome. Yujie Chen, et al. Int J Mol Sci. 2024 Jan;25(2). PMC10816189, F5

Cell cycle metabolic pathway, with Zhuansihao serving as the control and 071113 as the experimental group. The downregulated genes identified through RNA-Seq sequencing in the 071113 experimental group are shown in green

Possible Homo sapiens genes, matched automatically to the figure's text: SMAD3, SMAD2, SMC3, STAG2, STAG1, SMAD4, MDM2, SKP2, APC, BUB3, CDC20, PCNA, CDC25A, CDK2, CDK7, CDC6, CDC45, CD14, CD7, ORC2, ORC4, ORC3, ORC6
